Type: protein
Organism: Homo sapiens

Targets:
1. [this protein] up-regulates the quantity of BAD (indirect). PMID 31113871
2. [this protein] up-regulates the quantity of BAX (indirect). PMID 31113871
3. [this protein] down-regulates the quantity of BCL2 (indirect). PMID 31113871
4. [this protein] down-regulates the quantity of MCL1 (indirect). PMID 31113871
5. [this protein] up-regulates the activity of AMPA (protein family) by binding. PMID 15115814
6. [this protein] up-regulates the activity of GRIA1 by binding. PMID 15115814
7. [this protein] up-regulates the activity of BAD by relocalization. PMID 23069675
8. [this protein] up-regulates the activity of BAX by relocalization. PMID 23069675

Regulator: NPTX1
Identifier: Q15818
Protein name: Neuronal pentraxin-1